Pathway figure: Schematic view of integration of TCR signal transduction with diverse components of the actin polymerization machinery
Paper: T cell antigen receptor activation and actin cytoskeleton remodeling. Sudha Kumari, et al. Biochim Biophys Acta. ;1838(2):10.1016/j.bbamem.2013.05.004. PMC3877165, Figure 2
Automatic matches of the figure's words to Homo sapiens gene names (unchecked): APC, LCK, ZAP70, ITK, VAV1, CDC42, FMNL1

Caption: Schematic view of integration of TCR signal transduction with diverse components of the actin polymerization machinery. TCR ligation with the pMHC complex on APC leads to Lck-mediated phosphorylation of cytosolic ITAM motifs in the CD3 zeta chain, which then serve as docking sites for ZAP70 kinase and it is accompanied by ZAP70 phosphorylation. From this initial step, TCR signaling diversifies to trigger a variety of signaling modules that yield actin polymerization. ZAP70 can activate NPF WASp via WIP-CrkL pathway (1), or via recruitment of Nck and thus of WASp. ZAP70-mediated recruitment of LAT and SLP76 complex, which then recruits Vav1, can activate Rho GTPase Cdc42, which in turn can release WASp auto-inhibition. Alternatively, WASp can be activated by PIP2-dependent-, Fyn-dependent or PST-PIP pathway (2). Activated WASp then recruits Arp2/3 complex and initiates actin polymerization. HS1, another NPF with cortactin activity, is recruited in an ITK-dependent manner and interacts with WASp, or can independently bind Arp2/3 and stabilize F-actin. WASP and HS1 activation in response to TCR engagement promotes release of Ca2+ from intracellular stores. In addition to Vav1, Lck-dependent activation of another GEF - SLAT - causes Rac GTPase activation, which in turn causes Abi/WAVE complex-dependent Arp2/3 recruitment to generate lamellipodial spreading and Ca2+ entry from the extracellular milieu. SLAT also activates Cdc42. Activation of WASH (3), a WASp-family NPF, causes the binding of WASH regulatory complex (SHRC) with endosomes, Arp2/3 complex recruitment and subsequent actin polymerization at the endosomes. SHRC also interacts with microtubules, and regulates endocytic recycling of cell surface receptors. Apart from the actin nucleating factor Arp2/3, the formin family proteins respond to TCR activation, and act to elongate the actin filaments linearly. These proteins localize to filopodia, as well as the perinuclear centrosomal area, where they regulate MTOC polarization to the synapse. (NPFs in the signaling cascades shown in red).
